hexadecenoyl-[acyl-carrier protein] (cpd16235) in ModelSEED biochemistry

formula C16H29ORS, charge 0, mass 270.0; SMILES *SC(=O)CCCCCCC/C=C\CCCCCC

KEGG C16520

Formed in:
- 13 NADPH + 13 H+ + 7 Malonyl-acyl-carrierprotein- + Acyl-[acyl-carrier protein] <=> 7 H2O + 13 NADP + 7 CO2 + 7 ACP + hexadecenoyl-[acyl-carrier protein] (rxn11307)
- O2 + hexadecanoyl-acp + AH2 <=> H2O + A + hexadecenoyl-[acyl-carrier protein] (rxn11698, EC 1.14.19.2)
- O2 + hexadecanoyl-acp + AH2 <=> 2 H2O + A + hexadecenoyl-[acyl-carrier protein] (rxn12017, EC 1.14.19.2)
Consumed in:
- Glycerol-3-phosphate + 0.0913 Myristoyl-ACP + 0.2941 hexadecanoyl-acp + 0.4359 Octadecenoyl-ACP + 0.0116 Stearoyl-[acyl-carrier protein] + 0.0061 tetradecenoyl-[acyl-carrier protein] + 0.027 hexadecenoyl-[acyl-carrier protein] + 0.1341 11,12-methylene-octadecanoyl-[acyl-carrier protein] <=> ACP + acylglycerol 3-phosphate (rxn11352)
- Glycerol-3-phosphate + 0.1825 Myristoyl-ACP + 0.5883 hexadecanoyl-acp + 0.8718 Octadecenoyl-ACP + 0.0231 Stearoyl-[acyl-carrier protein] + 0.0121 tetradecenoyl-[acyl-carrier protein] + 0.0539 hexadecenoyl-[acyl-carrier protein] + 0.2682 11,12-methylene-octadecanoyl-[acyl-carrier protein] <=> 1,2-diacyl-sn-glycerol 3-phosphate + 2 ACP (rxn11353)
- H2O + hexadecenoyl-[acyl-carrier protein] <=> H+ + Palmitoleic acid + ACP (rxn11699, EC 3.1.2.-, 3.1.2.14)